A KEGG ortholog group

[Pathways]
* Ribosome (map03010)
* Coronavirus disease - COVID-19 (map05171)

[Diseases]
* X-linked syndromic intellectual developmental disorder (H00658)
* Spermatogenic failure (H01282)
* Autism (H02111)

[Functional classification]
* KEGG Orthology (KO) > Brite Hierarchies > Protein families: genetic information processing > Ribosome
* Ribosome > Ribosomal proteins > Eukaryotes > Large subunit
* Ribosome > Ribosomal proteins > Archaea > Large subunit
* Ribosomal proteins [br01610.html] > Ribosomal proteins in prokaryotes and eukaryotes

This ortholog is large subunit ribosomal protein L10e.
KEGG ortholog K02866
Symbol: RP-L10e, RPL10

[Genes in model organisms]
* Homo sapiens (human): RPL10L, RPL10
* Mus musculus (house mouse): Rpl10, Rpl10l
* Drosophila melanogaster (fruit fly): RpL10
* Caenorhabditis elegans (nematode): rpl-10
* Saccharomyces cerevisiae (budding yeast): RPL10
* Arabidopsis thaliana (thale cress): SAC52, RPL10B, SAG24
* Rattus norvegicus (rat): Rpl10l, Rpl10-ps14, Rpl10
* Danio rerio (zebrafish): rpl10
* Schizosaccharomyces pombe (fission yeast): rpl1001, rpl1002
* Oryza sativa japonica (Japanese rice): 107277419, QM1, SC34

[Cross-references]
* COG: COG0197
* GO: 0022625

[References]
* Uechi T et al. Functional second genes generated by retrotransposition of the X-linked ribosomal protein genes. Nucleic Acids Res 30:5369-75 (2002) doi:10.1093/nar/30.24.5369
